Relations of Homo sapiens LINC02019 in Comparative Toxicogenomics Database, through Pathway Commons
Pathway Commons computed the links between genes from records about chemicals. Many just mean that two genes share a chemical or a treatment in the cited papers.

LINC02019 controls expression of DOCK3 [PMID 33656867].
LINC02019 is affected by hydroxyl [PMID 33656867].